Organism: Salmonella paratyphi A (strain AKU_12601)

Sub-pathway: phosphatidylethanolamine from CDP-diacylglycerol
Step 2 of 2: Phosphatidylserine decarboxylase proenzyme, gene psd (SSPA3868), UniProt B5BKH1, EC 4.1.1.65
  a 1,2-diacyl-sn-glycero-3-phospho-L-serine + H(+) = a 1,2-diacyl-sn-glycero-3-phosphoethanolamine + CO2 [RHEA:20828]
  Cofactors: pyruvate
  Location: Cell membrane; Peripheral membrane protein
  Function: Catalyzes the formation of phosphatidylethanolamine (PtdEtn) from phosphatidylserine (PtdSer).
  Evidence for the pathway: by sequence model

Pathway: phosphatidylethanolamine biosynthesis (phospholipid metabolism) in Salmonella paratyphi A (strain AKU_12601).
